3-hydroxydodecanoate (cpd40773) in ModelSEED biochemistry

formula C12H23O3, charge -1; SMILES CCCCCCCCCC(O)CC(=O)[O-]; InChIKey MUCMKTPAZLSKTL-UHFFFAOYSA-M

Synonyms: 3-OH-C12:0(1-); beta-hydroxydodecanoate; beta-hydroxylaurate

ChEBI 76616

Formed in:
- H2O + 3-hydroxydodecanoyl-CoA => CoA + H+ + 3-hydroxydodecanoate (rxn55818)
Consumed in:
- NADPH + O2 + H+ + 3-hydroxydodecanoate => H2O + NADP + 3,12-dihydroxydodecanoate (rxn51054)